Glycerol degradation via glycerol kinase pathway in Vibrio atlanticus (strain LGP32) (Vibrio splendidus (strain Mel32))

Class: Polyol metabolism

Sub-pathway: sn-glycerol 3-phosphate from glycerol
Step 1 of 1: Glycerol kinase, gene glpK (VS_II0115), UniProt B7VQ85, EC 2.7.1.30
  glycerol + ATP = sn-glycerol 3-phosphate + ADP + H(+) [RHEA:21644]
  Regulation: Inhibited by fructose 1,6-bisphosphate (FBP).
  Function: Key enzyme in the regulation of glycerol uptake and metabolism. Catalyzes the phosphorylation of glycerol to yield sn-glycerol 3-phosphate.
  Evidence for the pathway: by sequence model
